Pathway figure: Capsaicin, pH, and high temperatures can activate TRPV1, primarily through the activation of the cAMP-dependent PKA pathway
Paper: TRP channels in epileptogenesis: calcium dysregulation mechanisms and pharmacological targeting strategies. Guolong Deng, et al. Front Mol Neurosci. 2025;18(NA). PMC12507774, F1
Text mining of the figure suggests these Homo sapiens genes: TRPV1, MUC7, MCOLN1, TRPV4, FZD4, NMUR1, LPAR3, LGR6, MRGPRX3, MRGPRX4, GPR151, OXER1, GPRC6A, MRGPRX1, VN1R17P, GPR166P, GRM1, GRM2, GRM3, GRM4, GRM5, GRM6, GRM7, GRM8, CASR, GABBR1, GABBR2, GPR156, GPR158, GPR179, GPRC5A, GPRC5B, GPRC5C, GPRC5D, HSPG2, PLCE1, PLCZ1, PLCB1, PLCB2, PLCB3, PLCB4, PLCD1, PLCD3, PLCD4, PLCG1, PLCG2, PRRT2, PRKCA, PRKCB, PRKCD, PRKCE, PRKCG, PRKCH, PRKCI, PRKCQ, PRKCZ, PRKD3

Caption: Capsaicin, pH, and high temperatures can activate TRPV1, primarily through the activation of the cAMP-dependent PKA pathway. The PKC-dependent cascade is also involved. TRPV4 is activated by moderate heat (28–35 °C), osmotic pressure, and phorbol esters (plant-derived compounds). Some endogenous ligands, such as epinephrine, adenosine, and dopamine, activate G protein-coupled receptors to stimulate the PLC pathway, inducing the hydrolysis of PIP2 into DAG. DAG activates PKC, which in turn phosphorylates TRPV1/4 channels. TRPV1: Transient Receptor Potential Vanilloid 1. TRPV4: Transient Receptor Potential Vanilloid 4. DAG: Diacylglycerol. PKC: Protein Kinase C
